Organism: Francisella tularensis subsp. novicida U112
EC: 5.3.1.6
Specific function: Catalyzes the reversible conversion of ribose-5-phosphate to ribulose 5-phosphate.
Domains: Rib_5-P_isom_A (PF06026)

## Pathways
Biosynthesis of amino acids (map01230); Biosynthesis of secondary metabolites (map01110); Carbon metabolism (map01200); Microbial metabolism in diverse environments (map01120); Pentose phosphate pathway (map00030)

## Associated metabolites
ribose-5-phosphate

## Gene Ontology
Biological process: pentose-phosphate shunt, non-oxidative branch
Molecular function: ribose-5-phosphate isomerase activity

## References
PMID 17550600

Protein: Ribose-5-phosphate isomerase A (gene RPIA, UniProt A0Q756, HMDBP14159); also called Phosphoriboisomerase A, PRI